Relations of Homo sapiens HLCS in Comparative Toxicogenomics Database, through Pathway Commons
Pathway Commons computed the links between genes from records about chemicals. Many just mean that two genes share a chemical or a treatment in the cited papers.

HLCS is affected by (-)-epigallocatechin 3-gallate [PMID 22079256]; 3-hydroxybenzoic acid [PMID 26303405]; 4-hydroxybenzoic acid [PMID 26303405]; 5-aza-2'-deoxycytidine [PMID 21641978]; Arsenic [PMID 25304211]; CGP 52608 [PMID 28238834]; FR900359 [PMID 37730182]; L-ascorbic acid [PMID 26303405]; Resveratrol [PMID 26303405]; acetylsalicylic acid [PMID 11906190]; aflatoxin B1 [PMID 21641981, 22100608]; aristolochic acid A [PMID 33212167]; benzo[a]pyrene [PMID 19770486, 20064835, 21715664, 22316170, 26238291, 27901495 and 1 more]; benzo[a]pyrene diol epoxide I [PMID 26238291]; benzo[e]pyrene [PMID 30157460]; bisphenol A [PMID 29275510, 32156529]; caffeic acid [PMID 26303405]; caffeine [PMID 35688186]; chlorogenic acid [PMID 26303405]; chromium(6+) [PMID 21641978]; citric acid [PMID 26303405]; copper(II) sulfate [PMID 19549813]; coumarin [PMID 35688186]; cyanidin [PMID 26303405]; ellagic acid [PMID 26303405].
HLCS is affected by ferulic acid [PMID 26303405]; fumaric acid [PMID 26303405]; gallic acid [PMID 26303405]; hydrogen peroxide [PMID 20044591]; isotretinoin [PMID 20436886]; ivermectin [PMID 32959892]; menadione [PMID 20044591]; methapyrilene [PMID 30157460]; p-Coumaric acid [PMID 26303405]; p-coumaric acid [PMID 26303405]; phenobarbital [PMID 19159669]; potassium chromate [PMID 22079256]; quercetin [PMID 26303405]; silicon dioxide [PMID 25351596]; sodium arsenite [PMID 28589171]; sulindac [PMID 11906190]; sunitinib [PMID 31533062]; thapsigargin [PMID 22378314]; trans-piceid [PMID 26303405]; trichostatin A [PMID 21641978]; urethane [PMID 28818685]; valproic acid [PMID 25979313].
HLCS is in a complex with RORA.